MNXR142730: Dehydrodolichol reductase (liver)

Reaction: di-trans,poly-cis-dolichol (MNXM147098) + 10 NADP(+) (MNXM5) = Dehydrodolichol, human liver homolog (MNXM148199) + 10 NADPH (MNXM738702)
Not balanced or not checked.
Compounds:
- di-trans,poly-cis-dolichol (MNXM147098; chebi:16091), C25H44O, charge 0, SMILES CC(C)=CCC/C(C)=C/CC/C(C)=C/CC/C(C)=C\CCC(C)CCO
- NADP(+) (MNXM5; chebi:58349), C21H25N7O17P3, charge -3, SMILES NC(=O)C1=CC=C[N+]([C@@H]2O[C@H](COP(=O)([O-])OP(=O)([O-])OC[C@H]3O[C@@H](N4C=NC5=C4N=CN=C5N)[C@H](OP(=O)([O-])[O-])[C@@H]3O)[C@@H](O)[C@H]2O)=C1
- Dehydrodolichol, human liver homolog (MNXM148199; biggM:dedol__L)
- NADPH (MNXM738702; chebi:57783), C21H26N7O17P3, charge -4, SMILES NC(=O)C1=CN([C@@H]2O[C@H](COP(=O)([O-])OP(=O)([O-])OC[C@H]3O[C@@H](N4C=NC5=C4N=CN=C5N)[C@H](OP(=O)([O-])[O-])[C@@H]3O)[C@@H](O)[C@H]2O)C=CC1

The same reaction in each source database:
- BiGG DEDOLR_L (Dehydrodolichol reductase (liver)): Nicotinamide adenine dinucleotide phosphate + 0.1 Dolichol, human liver homolog = H+ + Nicotinamide adenine dinucleotide phosphate - reduced + 0.1 Dehydrodolichol, human liver homolog
